One subsystem of Published model iRS605_fixed, a genome-scale metabolic model of an organism that the file does not name: 1 reaction.
The model file names no subsystems; reactions are grouped by the subsystem or pathway that their identifiers have in BiGG, VMH, KEGG or MetaCyc, so a group may be only a fragment of its pathway.

1. 4-aminobutyrate/glutamate antiport
   4-Aminobutanoate [cytosol] + L-Glutamate [extracellular space] <=> 4-Aminobutanoate [extracellular space] + L-Glutamate [cytosol]

Subsystem: Putative Transporters